MNXR169715: toluene methyl-monooxygenase

Reaction: 2 oxidized [2Fe-2S]-[ferredoxin] (MNXM1089881) + 4-methylbenzyl alcohol (MNXM3500) + H2O (WATER) = 2 reduced [2Fe-2S]-[ferredoxin] (MNXM1089882) + p-xylene (MNXM3685) + O2 (MNXM735438)
Not balanced or not checked.
EC numbers: 1.14.15.26 (toluene methyl-monooxygenase)

The same reaction in each source database:
- Rhea 51596: p-xylene + 2 reduced [2Fe-2S]-[ferredoxin] + O2 + 2 H(+) = 4-methylbenzyl alcohol + 2 oxidized [2Fe-2S]-[ferredoxin] + H2O
